Level of organisation: Molecular
Cell type: hepatocyte
Component: process estrogen receptor activity (GO:0030284), object estrogen receptor (PR:000007204), action decreased
Upstream events: Increased activation, Nuclear factor kappa B (NF-kB); Increase, Reactive oxygen species
Downstream events: Reduction, Vitellogenin synthesis in liver; Epithelial Mesenchymal Transition; inhibition, EKR1/2 signaling pathway

Name: Antagonism, Estrogen receptor
Key event 112, AOP-Wiki

Part of:
- Estrogen receptor antagonism leading to reproductive dysfunction (AOP 30, as molecular initiating event)
- DNA damage and mutations leading to Metastatic Breast Cancer (AOP 443, as key event)
- Estrogen antagonism leading to increased risk of autism-like behavior (AOP 522, as molecular initiating event)
- Emerging OPFRS reproductive outcome pathway (AOP 595, as molecular initiating event)

How it works:
Site of action: The site of action for the molecular initiating event is the liver (hepatocytes).
Responses at the macromolecular level: Estrogen receptor antagonists have been shown to interact with the ligand binding domain of ERs. However, those interactions occur at different contact sites than those of estrogen agonists, leading to a different conformation in the transactivation domain (Brzozowski et al. 1997; Katzenellenbogen 1996).
Characterization of chemical properties: Two broad categories of ER antagonists have been described. Type I, like tamoxifen act as mixed agonists and antagonists. Type II, like ICI164384 are pure antagonists (Katzenellenbogen 1996). Due to their potential utility for treating estrogen-dependent breast cancers and other estrogen-related disease states as well as concerns regarding endocrine disruption, there is an extensive body of literature on the identification and design of chemical structures that act as ER antagonists (e.g., (Brooks et al. 1987; Brooks and Skafar 2004; Lloyd et al. 2006; Sodero et al. 2012; Vedani et al. 2012; Wang et al. 2006).

How it is measured or detected:
- The BG1luc estrogen receptor transactivation test method for identifying estrogen receptor agonists and antagonists (OECD Test Guideline 457) has been validated by the National Toxicology Program Interagency Center for Evaluation of Alternative Toxicological Methods (NICEATM) and Interagency Coordinating Committee on the Validation of Alternative Methods (ICCVAM) as an appropriate assay for detecting ER antagonism. (OECD, 2012b).
- Other human ER-based transactivation assays that have been used to detect ERα antagonism include the T47D-Kbluc assay (Wilson et al. 2004); ERα CALUX assay (van der Burg et al. 2010); MELN assay (Witters et al. 2010); and the yeast estrogen screen (YES; (De Boever et al. 2001)). Each of these assays have undergone some level of validation.
- In aquatic ecotoxicology, vitellogenin synthesis in primary fish liver cells and liver slices has also been used to screen for anti-estrogenic activity (e.g., (Bickley et al. 2009; Navas and Segner 2006; Schmieder et al. 2000; Schmieder et al. 2004; Sun et al. 2010). Although these approaches have generally not been subject to as much formal validation as human ER-based transactivation assays, in the case of fish-specific AOPs linked to this key event, these measures of anti-estrogenicity may be more directly relevant to predicting other key events in the pathway.

Taxonomic applicability:
Taxonomic applicability: Steroid receptors, including ER are thought to have evolved in the chordate lineage (Baker 1997, 2003; Thornton 2001). An ER ortholog has been isolated from a mollusk species, but no ER orthologs have been detected in arthropods or nematodes (Thornton et al. 2003). Broadly speaking, most vertebrates can be expected to have functional ERs, while most invertebrates do not, although there may be exceptions within the mollusk lineage and evolutionarily-related organisms.

References:
- Brzozowski AM, Pike AC, Dauter Z, Hubbard RE, Bonn T, Engstrom O, et al. 1997. Molecular basis of agonism and antagonism in the oestrogen receptor. Nature 389:753-758.
- Katzenellenbogen B. 1996. Estrogen receptors: Bioactivities and interactions with cell signaling pathways. Biology of Reproduction 54:287-293.
- Brooks SC, Wappler NL, Corombos JD, Doherty LM, Horwitz JP. 1987. Estrogen structure-fuction relationships. Berlin:Walter de Gruyter & Co., 443-466.
- Brooks SC, Skafar DF. 2004. From ligand structure to biological activity: Modified estratrienes and their estrogenic and antiestrogenic effects in mcf-7 cells. Steroids 69:401-418.
- Lloyd DG, Smith HM, O'Sullivan T, Knox AS, Zisterer DM, Meegan MJ. 2006. Antiestrogenically active 2-benzyl-1,1-diarylbut-2-enes: Synthesis, structure-activity relationships and molecular modeling study for flexible estrogen receptor antagonists. Medicinal chemistry 2:147-168.
- Sodero AC, Romeiro NC, da Cunha EF, de Oliveira Magalhaaes U, de Alencastro RB, Rodrigues CR, et al. 2012. Application of 4d-qsar studies to a series of raloxifene analogs and design of potential selective estrogen receptor modulators. Molecules 17:7415-7439.
- Vedani A, Dobler M, Smiesko M. 2012. Virtualtoxlab - a platform for estimating the toxic potential of drugs, chemicals and natural products. Toxicology and applied pharmacology 261:142-153.
- Wang CY, Ai N, Arora S, Erenrich E, Nagarajan K, Zauhar R, et al. 2006. Identification of previously unrecognized antiestrogenic chemicals using a novel virtual screening approach. Chemical research in toxicology 19:1595-1601.
- Denny JS, Tapper MA, Schmieder PK, Hornung MW, Jensen KM, Ankley GT, et al. 2005. Comparison of relative binding affinities of endocrine active compounds to fathead minnow and rainbow trout estrogen receptors. Environmental toxicology and chemistry / SETAC 24:2948-2953.
- Lee HK, Kim TS, Kim CY, Kang IH, Kim MG, Jung KK, et al. 2012. Evaluation of in vitro screening system for estrogenicity: Comparison of stably transfected human estrogen receptor-alpha transcriptional activation (oecd tg455) assay and estrogen receptor (er) binding assay. The Journal of toxicological sciences 37:431-437.
- Rider CV, Hartig PC, Cardon MC, Lambright CR, Bobseine KL, Guillette LJ, Jr., et al. 2010. Differences in sensitivity but not selectivity of xenoestrogen binding to alligator versus human estrogen receptor alpha. Environmental toxicology and chemistry / SETAC 29:2064-2071.
- OECD. 2012b. Test no. 457: Bg1luc estrogen receptor transactivation test method for identifying estrogen receptor agonists and antagonists:OECD Publishing.
- Wilson VS, Bobseine K, Gray LE, Jr. 2004. Development and characterization of a cell line that stably expresses an estrogen-responsive luciferase reporter for the detection of estrogen receptor agonist and antagonists. Toxicological sciences : an official journal of the Society of Toxicology 81:69-77.
- van der Burg B, Winter R, Weimer M, Berckmans P, Suzuki G, Gijsbers L, et al. 2010. Optimization and prevalidation of the in vitro eralpha calux method to test estrogenic and antiestrogenic activity of compounds. Reproductive toxicology 30:73-80.
- Witters H, Freyberger A, Smits K, Vangenechten C, Lofink W, Weimer M, et al. 2010. The assessment of estrogenic or anti-estrogenic activity of chemicals by the human stably transfected estrogen sensitive meln cell line: Results of test performance and transferability. Reproductive toxicology 30:60-72.
- De Boever P, Demare W, Vanderperren E, Cooreman K, Bossier P, Verstraete W. 2001. Optimization of a yeast estrogen screen and its applicability to study the release of estrogenic isoflavones from a soygerm powder. Environmental health perspectives 109:691-697.
- Bickley LK, Lange A, Winter MJ, Tyler CR. 2009. Evaluation of a carp primary hepatocyte culture system for screening chemicals for oestrogenic activity. Aquatic toxicology 94:195-203.
- Navas JM, Segner H. 2006. Vitellogenin synthesis in primary cultures of fish liver cells as endpoint for in vitro screening of the (anti)estrogenic activity of chemical substances. Aquatic toxicology 80:1-22.
- Schmieder P, Tapper M, Linnum A, Denny J, Kolanczyk R, Johnson R. 2000. Optimization of a precision-cut trout liver tissue slice assay as a screen for vitellogenin induction: Comparison of slice incubation techniques. Aquatic toxicology 49:251-268.
- Schmieder PK, Tapper MA, Denny JS, Kolanczyk RC, Sheedy BR, Henry TR, et al. 2004. Use of trout liver slices to enhance mechanistic interpretation of estrogen receptor binding for cost-effective prioritization of chemicals within large inventories. Environmental science & technology 38:6333-6342.
- Sun L, Wen L, Shao X, Qian H, Jin Y, Liu W, et al. 2010. Screening of chemicals with anti-estrogenic activity using in vitro and in vivo vitellogenin induction responses in zebrafish (danio rerio). Chemosphere 78:793-799.
- Baker ME. 1997. Steroid receptor phylogeny and vertebrate origins. Molecular and cellular endocrinology 135:101-107.
- Baker ME. 2003. Evolution of adrenal and sex steroid action in vertebrates: A ligand-based mechanism for complexity. BioEssays : news and reviews in molecular, cellular and developmental biology 25:396-400.
- Thornton JW. 2001. Evolution of vertebrate steroid receptors from an ancestral estrogen receptor by ligand exploitation and serial genome expansions. Proceedings of the National Academy of Sciences of the United States of America 98:5671-5676.
- Thornton JW, Need E, Crews D. 2003. Resurrecting the ancestral steroid receptor: Ancient origin of estrogen signaling. Science 301:1714-1717.